MNXR163013: reaction in the MetaNetX namespace

Reaction: C78-alpha-mycolate-PP + alpha,alpha-trehalose 6-phosphate = D-Mannosyl-1-phosphoundecaprenol + Cytoplasmic trehalosemonomycolate-P
Not balanced or not checked.
Compounds:
- C78-alpha-mycolate-PP (MNXM1092637; biggM:c78mycolatepp)
- alpha,alpha-trehalose 6-phosphate (MNXM448; chebi:58429), C12H21O14P, charge -2, SMILES O=P([O-])([O-])OC[C@H]1O[C@H](O[C@H]2O[C@H](CO)[C@@H](O)[C@H](O)[C@H]2O)[C@H](O)[C@@H](O)[C@@H]1O
- D-Mannosyl-1-phosphoundecaprenol (MNXM1094023; biggM:ppm)
- Cytoplasmic trehalosemonomycolate-P (MNXM1094305; biggM:tre6mmp)

The same reaction in each source database:
- BiGG TMMYCO: Cytoplasmic trehalosemonomycolate-P + D-Mannosyl-1-phosphoundecaprenol = Alpha,alpha'-Trehalose 6-phosphate + C78-alpha-mycolate-PP
